tris(2-butoxyethyl) phosphate
Phalacrocorax auritus, Comparative Toxicogenomics Database, MeSH C013320

Effects on cell and tissue processes:
- tris(2-butoxyethyl) phosphate results in decreased cell population proliferation, in Embryo, Nonmammalian, Hepatocytes, Cells, Cultured (PMID 26894911)
